Organisms with evidence: Abies grandis, Arabidopsis thaliana, Ocimum basilicum, Mentha spicata, Picea abies, Perilla frutescens, Homo sapiens
Source: MetaCyc

Reactions in order:
1. geranyl diphosphate => (4S)-limonene + diphosphate (EC 4.2.3.16)
   enzyme: limonene synthase [Abies grandis], encoded by g-cam (Q948Z0), g-βphe (Q9M7D1), f-γhum (O64405), f-δsel1 (O64404), g-teo (Q9M7D0), g-pin2 (Q9M7C9)
   enzyme: limonene synthase, gene not recorded (protein (4S)-limonene synthase)
   enzyme: (-)-(4S)-limonene synthase [Abies grandis], encoded by g-lim1 (O22340)
   enzyme: limonene synthase [Arabidopsis thaliana], encoded by TPS10 (At2g24210)
   enzyme: (4S)-limonene synthase [Ocimum basilicum], encoded by FES (Q5SBP2)
   enzyme: limonene synthase [Mentha spicata], encoded by LC (Q40322)
   enzyme: limonene synthase [Picea abies], encoded by TPS-Lim (Q675L1), TPS-Car (Q84SM8)
   enzyme: (-)-(4S)-limonene synthase [Picea abies], encoded by TPS-Pin (Q675L3)
   enzyme: (-)-(4S)-limonene synthase [Arabidopsis thaliana], encoded by TPS-Cin
2. (4S)-limonene + oxygen + a reduced [NADPH-hemoprotein reductase] => (4S)-perillyl alcohol + an oxidized [NADPH-hemoprotein reductase] + H2O (EC 1.14.14.52)
   enzyme: (S)-limonene 7-monooxygenase [Perilla frutescens], encoded by CYP71AT146 (A0A1L2FSA4)
   enzyme: (-)-limonene 7-hydroxylase [Perilla frutescens], encoded by GI:289466125 (D4N1M3)
   enzyme: (4S)-limonene 7-monooxygenase [Homo sapiens], encoded by CYP2C9 (P11712); located in endoplasmic reticulum membrane, endoplasmic reticulum
3. (4S)-perillyl alcohol + oxygen + a reduced [NADPH-hemoprotein reductase] => (4S)-perillyl aldehyde + 2 H2O + an oxidized [NADPH-hemoprotein reductase] (EC 1.14.14.52)
   enzyme: (S)-perillyl alcohol dehydrogenase [Perilla frutescens], encoded by CYP71AT146 (A0A1L2FSA4)

Genes (17): g-cam, g-βphe, g-lim1, TPS10, f-γhum, FES, f-δsel1, LC, g-teo, TPS-Lim, TPS-Pin, g-pin2, TPS-Car, TPS-Cin, CYP71AT146, GI:289466125, CYP2C9

The pathway described above is: perillyl aldehyde biosynthesis

Identifier: PWY-6436
Pathway class: Monoterpenoid Biosynthesis
Expected taxonomic range: Lamiaceae
Expected taxonomic range: Lamiaceae
